Key Pathway to Cancer Resilience: The Role of Autophagy in Glioblastomas
A Key Pathway to Cancer Resilience: The Role of Autophagy in Glioblastomas. Elisa Helena Farias Jandrey, et al. Front Oncol. 2021;11:652133. PMC8222785, F1

Autophagy can be triggered by intrinsic and/or extrinsic GBM cells signals, contributing to tumor cell proliferation (grow state), invasion (go state) and resistance to therapies. Thus, autophagy may function as a mechanism of tumor cell survival and progression in a hostile microenvironment. The intrinsic signals activating autophagy in GBM consist of specific gene expression levels alterations (like in the cMET gene), mutations (like the mutation in the EGFR gene that gives rise to the active mutant EGFRvIII) and/or specific signaling pathways perturbations (such as in the Wnt pathway). The extrinsic signals associated with autophagy activation in GBM cells are: 1) the perinecrotic niches (PNN), composed by highly proliferative GBM cells and where the autophagy activation may function as a cellular adaptive response to hypoxia; 2) the perivascular niche (PVN), where the vascular endothelial cells can interact with the GBM ones, inducing autophagy and a stemness phenotype of those tumor cells; 3) the brain extracellular matrix (bECM), whose components may regulate autophagy; and 4) the anticancer therapies, which can activate autophagy as a cytoprotective mechanism.

Text mining of the figure suggests these Homo sapiens genes: MTOR, EGFR, IDH1, IDH2, PTEN, MGMT, PNN
